microRNA: hsa-miR-5001-5p
Species: Homo sapiens
Database: DIANA-TarBase

Experimentally supported targets (1):
FOSL1
